# Secreted frizzled-related protein 1 (gene SFRP1, UniProt O19116, BMDBP01396)

Organism: Bos taurus
Type: enzyme
General function: Involved in protein binding
Specific function: Soluble frizzled-related proteins (sFRPS) function as modulators of Wnt signaling through direct interaction with Wnts. They have a role in regulating cell growth and differentiation in specific cell types. SFRP1 decreases intracellular beta-catenin levels (By similarity). Has antiproliferative effects on vascular cells, in vitro and in vivo, and can induce, in vivo, an angiogenic response. In vascular cell cycle, delays the G1 phase and entry into the S phase (By similarity). In kidney development, inhibits tubule formation and bud growth in metanephroi (By similarity). Inhibits WNT1/WNT4-mediated TCF-dependent transcription.

## Associated metabolites
Heparin